AFMID
Organism: Homo sapiens
Identifier: Q63HM1
Protein name: Kynurenine formamidase

Regulation collected from pathway and interaction resources:
- AHR (Aryl hydrocarbon receptor) induces transcription of AFMID [IntAct; PMID 25453901]
- ESR1 (Estrogen receptor) induces transcription of AFMID [IntAct; PMID 25453901]

Intercellular roles and location: intracellular, transmembrane